Molybdopterin biosynthesis in Yersinia pestis bv. Antiqua (strain Nepal516)

Class: Cofactor biosynthesis

Member: Cyclic pyranopterin monophosphate synthase, gene moaC (YPN_2841), UniProt Q1CFR2, EC 4.6.1.17
  (8S)-3',8-cyclo-7,8-dihydroguanosine 5'-triphosphate = cyclic pyranopterin phosphate + diphosphate [RHEA:49580]
  Function: Catalyzes the conversion of (8S)-3',8-cyclo-7,8-dihydroguanosine 5'-triphosphate to cyclic pyranopterin monophosphate (cPMP).
  Evidence for the pathway: by sequence model
